Three visualizations of part of the “PKC-gamma calcium signaling pathway in ataxia” at WikiPathways (wikipathways:WP4760)
Ten simple rules for creating reusable pathway models for computational analysis and visualization. Kristina Hanspers, et al. PLoS Comput Biol. 2021 Aug;17(8):e1009226. PMC8375987, F3

Visualizations of part of the “PKC-gamma calcium signaling pathway in ataxia.” (A) Node fill color is used to describe genes with mutations relevant to ataxia; orange indicates an activating mutation, and gray indicates an inactivating mutation. (B) When experimental data are visualized as node fill color, the mutation information is lost. (C) Mutations are shown as an added graphic to nodes; an orange triangle indicates an activating mutation, and a gray hexagon indicates an inactivating mutation. (D) Data visualization does not interfere with the mutation information, and both data types are visualized. Pathways were visualized in Cytoscape []. PKC, protein kinase C.

Candidate Homo sapiens genes, from OCR of the figure and alias matching: CACNA1A, TRPC3, ATP2B2
Candidate Mus musculus genes, from OCR of the figure and alias matching: Cacna1a, Trpc3, Atp2b2
